Pathway figure: D-2-HG in tumorigenesis
Paper: IDH mutant high-grade gliomas. Santosh Valvi, et al. Front Mol Neurosci. 2025;18(NA). PMC12425978, F4

Caption: Role of D-2-HG in tumorigenesis. Increased levels of D-2-HG result in cell growth by histone and DNA hypermethylation, interference with normal cellular metabolic pathways and effect on tumor microenvironment
